Epb41l1 (MGI:MGI:103010)
GO-CAM causal activity model. Organism: Mus musculus.

Annotated activities:
- Epb41l1 has protein binding; input Itpr1 [PMID 12444087]
- Epb41l1 has protein binding; input Cadm3 [PMID 15893517]
Other statements:
- Epb41l1 (located in postsynaptic density) [PMID 17114649]